EC 5.4.2.4: bisphosphoglycerate mutase

Reaction catalysed:
- (2R)-3-phospho-glyceroyl phosphate = (2R)-2,3-bisphosphoglycerate + H(+)
Other names: 2,3-bisphosphoglycerate mutase; 2,3-bisphosphoglycerate synthase; 2,3-diphosphoglycerate mutase; bisphosphoglycerate synthase; BPGM; diphosphoglycerate mutase; diphosphoglyceromutase; glycerate phosphomutase
Comments:
- In the direction shown, the enzyme is phosphorylated by 3-phosphoglyceroyl phosphate to give phosphoenzyme and 3-phosphoglycerate.
- The latter is rephosphorylated by the enzyme to yield 2,3-diphosphoglycerate, but this reaction is slowed down by dissociation of 3-phosphoglycerate from the enzyme, which is therefore more active in the presence of added 3-phosphoglycerate.
- Also catalyzes, slowly, the reaction of EC 5.4.2.12.
- Formerly EC 2.7.5.4.
Class: Isomerases (EC 5.-.-.-) > Intramolecular transferases (EC 5.4.-.-) > Phosphotransferases (phosphomutases) (EC 5.4.2.-)
Rhea reactions: (2R)-3-phospho-glyceroyl phosphate = (2R)-2,3-bisphosphoglycerate + H(+) (RHEA:17765)

Swiss-Prot proteins (18 in 10 organisms):
- Bos taurus (Bovine): PGAM1 (Q3SZ62), PGAM2 (Q32KV0), BPGM (Q3T014)
- Dictyostelium discoideum (Social amoeba): gpmA (Q54NE6)
- Gallus gallus (Chicken): PGAM1 (Q5ZLN1)
- Homo sapiens (Human): PGAM1 (P18669), PGAM2 (P15259), PGAM4 (Q8N0Y7), BPGM (P07738)
- Macaca fascicularis (Crab-eating macaque) (Cynomolgus monkey): BPGM (Q4R6L7)
- Mus musculus (Mouse): Pgam1 (Q9DBJ1), Pgam2 (O70250), Bpgm (P15327)
- Oryctolagus cuniculus (Rabbit): BPGM (P07952)
- Pan troglodytes (Chimpanzee): PGAM4 (Q8MKE8)
- Pongo abelii (Sumatran orangutan) (Pongo pygmaeus abelii): PGAM1 (Q5RFB8)
- Rattus norvegicus (Rat): Pgam1 (P25113), Pgam2 (P16290)
